EC 2.7.3.3: arginine kinase (BRENDA) (part 4 of 11)
Reaction: ATP + L-arginine = ADP + Nomega-phospho-L-arginine

Ki:
- 0.000001 mM for apoferritin (pH 8.6, 30°C, ATP as a variable substrate while L-arginine is fixed at 2 mM); Trypanosoma brucei [Adeyemi 2020]
- 0.000002 mM for apoferritin-Pt nanoparticle (pH 8.6, 30°C, ATP as a variable substrate while L-arginine is fixed at 2 mM); Trypanosoma brucei [Adeyemi 2020]
- 0.000003 mM for apoferritin-Au nanoparticle (pH 8.6, 30°C, ATP as a variable substrate while L-arginine is fixed at 2 mM); Trypanosoma brucei [Adeyemi 2020]
- 0.000057 mM for apoferritin-Ag nanoparticle (pH 8.6, 30°C, ATP as a variable substrate while L-arginine is fixed at 2 mM); Trypanosoma brucei [Adeyemi 2020]
- 0.000062 mM for apoferritin (pH 8.6, 30°C, L-arginine as a variable when ATP is fixed at 0.5 mM); Trypanosoma brucei [Adeyemi 2020]
- 0.00016 mM for apoferritin-Au nanoparticle (pH 8.6, 30°C, L-arginine as a variable when ATP is fixed at 0.5 mM); Trypanosoma brucei [Adeyemi 2020]
- 0.000168 mM for apoferritin-Ag nanoparticle (pH 8.6, 30°C, L-arginine as a variable when ATP is fixed at 0.5 mM); Trypanosoma brucei [Adeyemi 2020]
- 0.000245 mM for apoferritin-Pt nanoparticle (pH 8.6, 30°C, L-arginine as a variable when ATP is fixed at 0.5 mM); Trypanosoma brucei [Adeyemi 2020]
- 0.0028 mM for Ag+ (at 25°C in 50 mM Tris-HCl buffer (pH 7.0)); Penaeus chinensis [Sheng 2009]
- 0.008 mM for rutin; Locusta migratoria [Wu 2009]
- 0.05 mM for Zn2+; Sthenoteuthis oualaniensis [Storey 1977]
- 0.15 mM for NADH; Sthenoteuthis oualaniensis [Storey 1977]
- 0.31 mM for D-arginine; Periplaneta americana [Brown 2004b]
- 0.5 mM for Cu2+; Sthenoteuthis oualaniensis [Storey 1977]
- 0.85 mM for Ca2+; Sthenoteuthis oualaniensis [Storey 1977]
- 1.5 mM for Fe2+; Sthenoteuthis oualaniensis [Storey 1977]
- 1.73 mM for L-arginine (25°C, pH and temperature not specified in the publication, mutant enzyme S79A); Paramecium tetraurelia [Yano 2018]
- 100 mM for SO42-; Sthenoteuthis oualaniensis [Storey 1977]
- 2.54 mM for L-arginine (25°C, pH and temperature not specified in the publication, mutant enzyme Q80A); Paramecium tetraurelia [Yano 2018]
- 3.52 mM for L-arginine (25°C, pH and temperature not specified in the publication, wild-type enzyme); Paramecium tetraurelia [Yano 2018]
- 5.45 mM for L-arginine (25°C, pH and temperature not specified in the publication, mutant enzyme V81A); Paramecium tetraurelia [Yano 2018]
- 6 mM for L-canavanine (pH 7.3, 30°C); Trypanosoma cruzi [Pereira 2000]
- 6.02 mM for homoarginine; Trypanosoma cruzi [Pereira 2003]
- 7 mM for L-homoarginine (pH 7.3, 30°C); Trypanosoma cruzi [Pereira 2000]
- 7.55 mM for canavanine; Trypanosoma cruzi [Pereira 2003]
- 8 mM for nitrate (with L-arginine as substrate); Periplaneta americana [Brown 2004b]

IC50:
- 0.015 mM for Ag+ (at 25°C in 50 mM Tris-HCl buffer (pH 7.0)); Penaeus chinensis [Sheng 2009]
- 0.56 mM for SDS (pH 8.0, 20°C); Euphausia superba [Si 2014]

KM:
- Michaelis-Menten kinetic analysis, overview. The enzyme shows a random-order, rapid equilibrium kinetic mechanism; Tetrahymena pyriformis [Michibata 2014]
- bisubstrate kinetics and binary dissociation constants, overview; Myzostoma cirriferum [Yano 2016]
- determination of activation energy for transition state of AK reactions, thermodynamics; Neocaridina denticulata [Suzuki 2014]
- dissociation consants of wild-type and mutant enzymes, overview; Locusta migratoria manilensis [Wu 2014]
- kinetics, overview; Sulfurovum lithotrophicum [Suzuki 2013]
- steady-state kinetic analysis, sequential ternary kinetic model, overview; Caenorhabditis elegans [Fraga 2015]
- 0.005 mM for ATP (pH 8.6, 30°C); Trypanosoma brucei [Adeyemi 2020]
- 0.0134 mM for ADP; Desulfotalea psychrophila [Andrews 2008]
- 0.021 mM for L-arginine (pH 8.6, 30°C); Trypanosoma brucei [Adeyemi 2020]
- 0.023 mM for ATP (pH 8.0, 25°C, recombinant enzyme); Caenorhabditis elegans [Fraga 2015]
- 0.054 mM for L-arginine (pH 8.0, 25°C, recombinant enzyme); Caenorhabditis elegans [Fraga 2015]
- 0.071 mM for ATP (pH 8.0, 30°C, recombinant wild-type enzyme); Sulfurovum lithotrophicum [Suzuki 2013]
- 0.08 mM for ADP (mutant enzyme R312G/E314V/H315D/E317A/E319V); Limulus polyphemus [Pruett 2003]
- 0.09 mM for ADP (ADP in form of MgADP-); Periplaneta americana [Brown 2004a]
- 0.106 mM for L-Arg (mutant enzyme A105S, in 4.76 mM Tris-HCl (pH 8.0), at 25°C); Ascaris suum [Nagataki 2012]
- 0.12 mM for L-Arg; Toxocara canis [Wickramasinghe 2007]
- 0.12 mM for L-Arg (in 100 mM Tris-HCl (pH 8), 750 mM KCl, 250 mM Mg-acetate, 25 mM phosphoenolpyruvate, 5 mM NADH, at 25°C); Toxocara canis [Wickramasinghe 2007]
- 0.126 mM for L-Arg (recombinant wild type enzyme, in 4.76 mM Tris-HCl (pH 8.0), at 25°C); Ascaris suum [Nagataki 2012]
- 0.131 mM for L-arginine (pH 8.0, 15°C, recombinant enzyme); Neocaridina denticulata [Suzuki 2014]
- 0.14 mM for ADP (mutant enzyme E314Q); Limulus polyphemus [Pruett 2003]
- 0.14 mM for ATP (ATP in form of MgATP2-); Periplaneta americana [Brown 2004a]
- 0.15 mM for L-Arg (pH 8.6, 25°C); Drosophila melanogaster [Wallimann 1973]
- 0.16 mM for ADP (mutant enzyme E225Q); Limulus polyphemus [Pruett 2003]
- 0.16 mM for ADP (mutant enzyme E225Q/E314Q); Limulus polyphemus [Pruett 2003]
- 0.16 mM for ADP (mutant enzyme E314S); Limulus polyphemus [Pruett 2003]
- 0.16 mM for ATP (pH 8.0, 25°C, recombinant enzyme); Caenorhabditis elegans [Fraga 2015]
- 0.165 mM for L-arginine (pH 8.0, 20°C, recombinant enzyme); Neocaridina denticulata [Suzuki 2014]
- 0.166 mM for L-arginine (pH 8.0, 15°C, recombinant enzyme); Neocaridina denticulata [Suzuki 2014]
- 0.179 mM for L-arginine (pH 8.0, 17.5°C, recombinant enzyme); Neocaridina denticulata [Suzuki 2014]
- 0.18 mM for L-Arg (mutant enzyme A105S/S106G, in 4.76 mM Tris-HCl (pH 8.0), at 25°C); Ascaris suum [Nagataki 2012]
- 0.192 mM for omega-N-phospho-L-arginine; Desulfotalea psychrophila [Andrews 2008]
- 0.196 mM for L-arginine (pH 8.0, 17.5°C, recombinant enzyme); Neocaridina denticulata [Suzuki 2014]
- 0.2 mM for ADP (pH 7.2, 25°C); Sthenoteuthis oualaniensis [Storey 1977]
- 0.21 mM for L-Arg (isoform arginine kinase 2); Ctenocephalides felis [Werr 2009]
- 0.211 mM for L-Arg (mutant enzyme S106G, in 4.76 mM Tris-HCl (pH 8.0), at 25°C); Ascaris suum [Nagataki 2012]
- 0.23 mM for ADP (wild-type enzyme); Limulus polyphemus [Pruett 2003]
- 0.23 mM for ATP (pH 7.5, 28°C, recombinant isozyme AK1); Trypanosoma brucei brucei [Voncken 2013]
- 0.24 mM for L-arginine (pH 7.5, 28°C, recombinant isozyme AK1); Trypanosoma brucei brucei [Voncken 2013]
- 0.26 mM for ADP (mutant enzyme E225D); Limulus polyphemus [Pruett 2003]
- 0.26 mM for L-Arg (37°C, domain 2); Corbicula japonica [Suzuki 2003]
- 0.26 mM for L-arginine (pH 8.0, 25°C, recombinant His6-tagged isozyme AK1); Tetrahymena pyriformis [Michibata 2014]
- 0.278 mM for ATP (pH 8.0, 25°C, recombinant enzyme); Neocaridina denticulata [Suzuki 2014]
- 0.284 mM for ADP (isoform arginine kinase 2); Ctenocephalides felis [Werr 2009]
- 0.29 mM for L-arginine (pH 8.0, 22.5°C, recombinant enzyme); Neocaridina denticulata [Suzuki 2014]
- 0.3 mM for ATP; Toxocara canis [Wickramasinghe 2007]
- 0.3 mM for ATP (30°C, pH 7.3); Trypanosoma cruzi [Pereira 2000]
- 0.3 mM for ATP (in 100 mM Tris-HCl (pH 8), 750 mM KCl, 250 mM Mg-acetate, 25 mM phosphoenolpyruvate, 5 mM NADH, at 25°C); Toxocara canis [Wickramasinghe 2007]
- 0.3 mM for ATP (mutant enzyme H284A, pH and temperature not specified in the publication); Daphnia magna [Rao 2020]
- 0.3 mM for L-Arg (30°C, pH 7.3); Trypanosoma cruzi [Pereira 2000]
- 0.3 mM for L-arginine (pH 7.5, 30°C, recombinant His-tagged enzyme); Teladorsagia circumcincta [Umair 2013]
- 0.3 mM for L-arginine (pH 8.0, 20°C); Euphausia superba [Si 2014]
- 0.302 mM for L-arginine (pH 8.0, 20°C, recombinant enzyme); Neocaridina denticulata [Suzuki 2014]
- 0.307 mM for L-arginine (mutant enzyme Y89R); Apostichopus japonicus [Uda 2004]
- 0.31 mM for L-arginine (pH 7.9, 25°C, mutant enzyme N62D); Crassostrea sp. [Fujimoto 2005]
- 0.32 mM for ATP (pH 7.5, 37°C, recombinant isozyme AK1); Trypanosoma brucei brucei [Voncken 2013]
- 0.33 mM for ATP (pH 8.1, mutant enzyme W208A); Apostichopus japonicus [Guo 2004]
- 0.337 mM for ATP (pH 8.0, 15°C, recombinant enzyme); Neocaridina denticulata [Suzuki 2014]
- 0.339 mM for ATP (pH 8.0, 17.5°C, recombinant enzyme); Neocaridina denticulata [Suzuki 2014]
- 0.34 mM for ATP (pH 8.0, 17.5°C, recombinant enzyme); Neocaridina denticulata [Suzuki 2014]
- 0.344 mM for L-arginine (pH 8.0, 25°C, recombinant enzyme); Neocaridina denticulata [Suzuki 2014]
- 0.35 mM for ATP (pH 8.0, 25°C, recombinant enzyme); Caenorhabditis elegans [Fraga 2015]
- 0.35 mM for L-arginine (pH 7.5, 30°C, recombinant His-tagged enzyme); Haemonchus contortus [Umair 2013]
- 0.35 mM for L-arginine (pH 7.9, 25°C, mutant enzyme N62G); Crassostrea sp. [Fujimoto 2005]
- 0.35 mM for L-arginine (pH 7.9, 25°C, wild-type enzyme); Crassostrea sp. [Fujimoto 2005]
- 0.35 mM for L-arginine (pH 8.0, 25°C, recombinant His6-tagged isozyme AK2); Tetrahymena pyriformis [Michibata 2014]
- 0.37 mM for L-Arg (pH 7.5, 26°C); Steinernema carpocapsae [Platzer 1999]
- 0.37 mM for L-arginine (pH 8.0, 25°C, recombinant enzyme); Caenorhabditis elegans [Fraga 2015]
- 0.376 mM for ATP (pH 8.0, 25°C, recombinant enzyme); Neocaridina denticulata [Suzuki 2014]
- 0.389 mM for L-Arg (isoform AK2 mutant L64I, in 100 mM Tris/HCl (pH 8.0), at 25°C); Sabellastarte spectabilis [Uda 2010]
- 0.399 mM for ATP (pH 8.0, 20°C, recombinant enzyme); Neocaridina denticulata [Suzuki 2014]
- 0.4 mM for ATP (isoform AK2 mutant L64I, using L-arginine as cosubstrate, in 100 mM Tris/HCl (pH 8.0), at 25°C); Sabellastarte spectabilis [Uda 2010]
- 0.401 mM for L-arginine (pH 8.0, 25°C, recombinant wild-type enzyme); Sulfurovum lithotrophicum [Suzuki 2013]
- 0.405 mM for ATP (pH 8.0, 22.5°C, recombinant enzyme); Neocaridina denticulata [Suzuki 2014]
- 0.41 mM for L-arginine (pH 8.0, 25°C, recombinant enzyme); Caenorhabditis elegans [Fraga 2015]
- 0.413 mM for L-Arg (native wild type enzyme, in 100 mM Tris, pH 8.0, at 30°C); Apostichopus japonicus [Wu 2011]
- 0.413 mM for L-arginine (wild-type enzyme); Apostichopus japonicus [Uda 2004]
- 0.42 mM for ADP (pH 7.5, 26°C); Steinernema carpocapsae [Platzer 1999]
- 0.42 mM for L-Arg (37°C, two-domain enzyme); Corbicula japonica [Suzuki 2003]
- 0.421 mM for L-Arg (recombinant wild type enzyme, in 100 mM Tris, pH 8.0, at 30°C); Apostichopus japonicus [Wu 2011]
- 0.422 mM for ATP (pH 8.0, 15°C, recombinant enzyme); Neocaridina denticulata [Suzuki 2014]
- 0.439 mM for L-arginine (pH 8.0, 25°C, recombinant enzyme); Neocaridina denticulata [Suzuki 2014]
- 0.45 mM for ADP (37°C); Manduca sexta [Rosenthal 1977]
- 0.45 mM for ADP (ADP in form of MgADP-); Manduca sexta [Rosenthal 1977]
- 0.454 mM for ATP (pH 8.0, 30°C, recombinant enzyme); Neocaridina denticulata [Suzuki 2014]
- 0.456 mM for L-arginine (pH 8.0, 30°C, recombinant enzyme); Neocaridina denticulata [Suzuki 2014]
- 0.46 mM for ATP (37°C, two-domain enzyme); Corbicula japonica [Suzuki 2003]
- 0.465 mM for ATP (pH 8.0, 20°C, recombinant enzyme); Neocaridina denticulata [Suzuki 2014]
- 0.47 mM for ATP (pH 8.0, 20°C); Euphausia superba [Si 2014]
- 0.47 mM for ATP (wild-type enzyme, pH and temperature not specified in the publication); Daphnia magna [Rao 2020]
- 0.48 mM for ATP (pH 8.1, wild-type enzyme); Apostichopus japonicus [Guo 2004]
- 0.48 mM for L-arginine (pH 7.5, 37°C, recombinant isozyme AK1); Trypanosoma brucei brucei [Voncken 2013]
- 0.49 mM for L-arginine; Periplaneta americana [Brown 2004a]
- 0.49-2 mM for ATP (mutant enzyme A105S, in 4.76 mM Tris-HCl (pH 8.0), at 25°C); Ascaris suum [Nagataki 2012]
- 0.5 mM for L-Arg; Molpadia arenicola [Seals 1988]
- 0.5 mM for L-Arg (7°C); Manduca sexta [Rosenthal 1977]
- 0.52 mM for L-Arg (37°C, D197G mutant enzyme of domain 2); Corbicula japonica [Suzuki 2003]
- 0.52 mM for L-Arg (at 25°C); Apostichopus japonicus [Zhang 2006a]
- 0.52 mM for L-Arg (wild type enzyme); Apostichopus japonicus [Zhang 2006b]
- 0.538 mM for L-arginine (pH 8.0, 30°C, recombinant enzyme); Neocaridina denticulata [Suzuki 2014]
- 0.578 mM for L-Arg (mutant enzyme Q53E, in 100 mM Tris, pH 8.0, at 30°C); Apostichopus japonicus [Wu 2011]
- 0.594 mM for L-Arg (native enzyme, in 50 mM TrisHCl pH 7.5, at 22°C); Lucilia cuprina [Ilg 2012]
- 0.603 mM for L-Arg (recombinant enzyme, in 50 mM TrisHCl pH 7.5, at 22°C); Lucilia cuprina [Ilg 2012]
- 0.63 mM for L-arginine (mutant enzyme H64G); Apostichopus japonicus [Uda 2004]
- 0.63 mM for N5-(N-phosphonocarbamimidoyl)-L-ornithine (wild-type enzyme); Limulus polyphemus [Pruett 2003]
- 0.654 mM for ATP (recombinant wild type enzyme, in 4.76 mM Tris-HCl (pH 8.0), at 25°C); Ascaris suum [Nagataki 2012]
- 0.66 mM for L-arginine (pH 8.1, wild-type enzyme); Apostichopus japonicus [Guo 2004]
- 0.661 mM for ATP (isoform AK2 mutant G54A, using L-arginine as cosubstrate, in 100 mM Tris/HCl (pH 8.0), at 25°C); Sabellastarte spectabilis [Uda 2010]
- 0.67 mM for L-Arg; Nautilus pompilius [Suzuki 2000]
- 0.67 mM for L-Arg (25°C, mutant enzyme D62G); Octopus vulgaris [Suzuki 2000]
- 0.68 mM for L-Arg; Nautilus pompilius [Suzuki 2000]
- 0.68 mM for L-Arg (25°C, recombinant wild-type enzyme); Octopus vulgaris [Suzuki 2000]
- 0.68 mM for N5-(N-phosphonocarbamimidoyl)-L-ornithine (mutant enzyme E314D); Limulus polyphemus [Pruett 2003]
- 0.7 mM for ADP (isoform arginine kinase 1); Ctenocephalides felis [Werr 2009]
- 0.7 mM for L-arginine (pH 8.1, mutant enzyme W208A); Apostichopus japonicus [Guo 2004]
- 0.7 mM for Nomega-phospho-L-Arg (37°C); Manduca sexta [Rosenthal 1977]
- 0.72 mM for N5-(N-phosphonocarbamimidoyl)-L-ornithine (mutant enzyme E225D); Limulus polyphemus [Pruett 2003]
- 0.73 mM for ATP (pH 8.0, 25°C, recombinant His6-tagged isozyme AK1); Tetrahymena pyriformis [Michibata 2014]
- 0.73 mM for ATP (pH 8.0, 25°C, recombinant His6-tagged isozyme AK2); Tetrahymena pyriformis [Michibata 2014]
- 0.73 mM for Nomega-phospho-L-Arg (pH 7.5, 26°C); Steinernema carpocapsae [Platzer 1999]
- 0.74 mM for Nomega-phospho-L-Arg (isoform arginine kinase 2); Ctenocephalides felis [Werr 2009]
- 0.744 mM for ATP (mutant enzyme A105S/S106G, in 4.76 mM Tris-HCl (pH 8.0), at 25°C); Ascaris suum [Nagataki 2012]
- 0.744 mM for L-Arg (mutant enzyme D57E, in 100 mM Tris, pH 8.0, at 30°C); Apostichopus japonicus [Wu 2011]
- 0.766 mM for ATP (mutant enzyme S106G, in 4.76 mM Tris-HCl (pH 8.0), at 25°C); Ascaris suum [Nagataki 2012]
- 0.774 mM for ATP (isoform AK2 mutant L64V, using L-arginine as cosubstrate, in 100 mM Tris/HCl (pH 8.0), at 25°C); Sabellastarte spectabilis [Uda 2010]
- 0.779 mM for L-arginine (pH 8.0, 35°C, recombinant enzyme); Neocaridina denticulata [Suzuki 2014]
- 0.8 mM for ATP (pH 7.5, 30°C, recombinant His-tagged enzyme); Teladorsagia circumcincta [Umair 2013]
- 0.8 mM for ATP (pH 7.6, 25°C); Sthenoteuthis oualaniensis [Storey 1977]
- 0.8 mM for L-Arg (pH 8.5, 25°C); Sabella pavonina [Robin 1971]
- 0.81 mM for L-arginine (pH 7.9, 25°C, mutant enzyme N62D/K193R); Crassostrea sp. [Fujimoto 2005]
- 0.814 mM for ATP (native wild type enzyme, in 100 mM Tris, pH 8.0, at 30°C); Apostichopus japonicus [Wu 2011]
- 0.814 mM for ATP (wild-type enzyme); Apostichopus japonicus [Uda 2004]
- 0.82 mM for ATP (pH 7.9, 25°C, mutant enzyme N62G); Crassostrea sp. [Fujimoto 2005]
- 0.823 mM for ATP (recombinant wild type enzyme, in 100 mM Tris, pH 8.0, at 30°C); Apostichopus japonicus [Wu 2011]
- 0.837 mM for ATP (isoform AK2 mutant L64I, using D-arginine as cosubstrate, in 100 mM Tris/HCl (pH 8.0), at 25°C); Sabellastarte spectabilis [Uda 2010]
- 0.84 mM for L-Arg (mutant enzyme F315Y); Apostichopus japonicus [Zhang 2006b]
- 0.88 mM for L-arginine (pH 8.0, 25°C, recombinant enzyme); Caenorhabditis elegans [Fraga 2015]
- 0.88 mM for N5-(N-phosphonocarbamimidoyl)-L-ornithine (mutant enzyme E225Q); Limulus polyphemus [Pruett 2003]
- 0.9 mM for ATP (pH 7.5, 30°C, recombinant His-tagged enzyme); Haemonchus contortus [Umair 2013]
- 0.9 mM for L-arginine (mutant enzyme H284A, pH and temperature not specified in the publication); Daphnia magna [Rao 2020]
- 0.9 mM for L-arginine (wild-type enzyme, pH and temperature not specified in the publication); Daphnia magna [Rao 2020]
- 0.91 mM for L-Arg (pH 8.6, 30°C, mutant enzyme Y75D); Locusta migratoria manilensis [Wu 2008a]
- 0.912 mM for L-arginine (wild-type two-domain enzyme); Abyssogena kaikoi [Uda 2008]
- 0.92 mM for N5-(N-phosphonocarbamimidoyl)-L-ornithine (mutant enzyme R312G/E314V/H315D/E317A/E319V); Limulus polyphemus [Pruett 2003]
- 0.926 mM for ATP (isoform AK2 mutant G54S, using L-arginine as cosubstrate, in 100 mM Tris/HCl (pH 8.0), at 25°C); Sabellastarte spectabilis [Uda 2010]
- 0.93 mM for ATP (isoform AK2 mutant Y89Q, using L-arginine as cosubstrate, in 100 mM Tris/HCl (pH 8.0), at 25°C); Sabellastarte spectabilis [Uda 2010]
- 0.936 mM for L-Arg; Locusta migratoria manilensis [Li 2006]
- 0.94 mM for L-Arg (native wild type enzyme, in 100 mM Tris, pH 8.0, at 30°C); Locusta migratoria manilensis [Wu 2012, Li 2013]
- 0.94 mM for L-Arg (pH 8.6, 30°C, mutant enzyme Y75F); Locusta migratoria manilensis [Wu 2008a]
- 0.94 mM for L-Arg (pH 8.6, 30°C, native arginine kinase); Locusta migratoria manilensis [Wu 2008a]
- 0.94 mM for L-arginine (pH 8.0, 30°C, wild-type enzyme); Locusta migratoria manilensis [Wu 2014]
- 0.94 mM for N5-(N-phosphonocarbamimidoyl)-L-ornithine; Periplaneta americana [Brown 2004a]
- 0.95 mM for ATP (in 100 mM Tris/HCl (pH 8), 750 mM KCl, 250 mM Mg-acetate, 25 mM phosphoenolpyruvate, at 25°C); Cissites cephalotes [Tanaka 2007]
- 0.95 mM for ATP (pH 8, 25°C); Cissites cephalotes [Tanaka 2007]
- 0.95 mM for L-Arg (pH 8.6, 30°C, recombinant arginine kinase); Locusta migratoria manilensis [Wu 2008a]
- 0.95 mM for L-arginine (pH 8.0, 30°C, recombinant wild-type enzyme); Locusta migratoria manilensis [Wu 2014]
- 0.951 mM for L-Arg; Locusta migratoria manilensis [Wu 2007a]
- 0.951 mM for L-Arg (recombinant wild type enzyme, in 100 mM Tris, pH 8.0, at 30°C); Locusta migratoria manilensis [Wu 2012, Li 2013]
- 0.951 mM for L-arginine; Locusta migratoria manilensis [Wu 2007b]
- 0.965 mM for L-arginine (mutant enzyme D62G); Apostichopus japonicus [Uda 2004]
- 0.97 mM for ATP (37°C, domain 2); Corbicula japonica [Suzuki 2003]
- 0.97 mM for ATP (pH 7.9, 25°C, wild-type enzyme); Crassostrea sp. [Fujimoto 2005]
- 0.98 mM for L-Arg (mutant enzyme I121L, in 100 mM Tris, pH 8.0, at 30°C); Locusta migratoria manilensis [Wu 2012]
- 0.98 mM for L-arginine (pH 8.0, 30°C, recombinant mutant T273S); Locusta migratoria manilensis [Wu 2014]
- 0.98 mM for N5-(N-phosphonocarbamimidoyl)-L-ornithine (mutant enzyme E314S); Limulus polyphemus [Pruett 2003]
- 0.988 mM for ATP (mutant enzyme Q53E, in 100 mM Tris, pH 8.0, at 30°C); Apostichopus japonicus [Wu 2011]
- 0.99 mM for L-Arg (mutant enzyme L113I, in 100 mM Tris, pH 8.0, at 30°C); Locusta migratoria manilensis [Li 2013]
- 0.99 mM for L-Arg (mutant enzyme S312R/F315H/V319E); Apostichopus japonicus [Zhang 2006b]
- 1 mM for L-Arg (pH 7.6, 25°C); Sthenoteuthis oualaniensis [Storey 1977]
- 1.01 mM for ATP (at 25°C); Apostichopus japonicus [Zhang 2006a]
- 1.01 mM for L-Arg (in 100 mM Tris/HCl (pH 8), 750 mM KCl, 250 mM Mg-acetate, 25 mM phosphoenolpyruvate, at 25°C); Cissites cephalotes [Tanaka 2007]
- 1.01 mM for L-Arg (pH 8, 25°C); Cissites cephalotes [Tanaka 2007]
- 1.02 mM for L-Arg (25°C, native enzyme); Nautilus pompilius [Suzuki 2000]
- 1.02 mM for L-Arg (37°C, H60R mutant of domain 2); Corbicula japonica [Suzuki 2003]
- 1.036 mM for L-Arg (mutant enzyme Q53A, in 100 mM Tris, pH 8.0, at 30°C); Apostichopus japonicus [Wu 2011]
- 1.04 mM for ATP (wild type enzyme); Apostichopus japonicus [Zhang 2006b]
- 1.04 mM for L-arginine (pH 8.0, 30°C, recombinant mutant T273D); Locusta migratoria manilensis [Wu 2014]
- 1.099 mM for ATP (pH 8.6, 30°C, mutant enzyme Y75F); Locusta migratoria manilensis [Wu 2008a]
- 1.12 mM for ATP (isoform AK2 mutant G54A, using D-arginine as cosubstrate, in 100 mM Tris/HCl (pH 8.0), at 25°C); Sabellastarte spectabilis [Uda 2010]
- 1.13 mM for ATP (wild type enzyme isoform AK2, using L-arginine as cosubstrate, in 100 mM Tris/HCl (pH 8.0), at 25°C); Sabellastarte spectabilis [Uda 2010]
- 1.13 mM for L-Arg (mutant enzyme F315H); Apostichopus japonicus [Zhang 2006b]
- 1.132 mM for ATP (mutant enzyme D57E, in 100 mM Tris, pH 8.0, at 30°C); Apostichopus japonicus [Wu 2011]
- 1.16 mM for L-arginine (mutant enzyme S282G); Apostichopus japonicus [Uda 2004]
- 1.166 mM for Nomega-phospho-L-Arg (native enzyme, in 50 mM TrisHCl pH 7.5, at 22°C); Lucilia cuprina [Ilg 2012]
- 1.17 mM for ATP (pH 7.9, 25°C, mutant enzyme N62D); Crassostrea sp. [Fujimoto 2005]
- 1.196 mM for L-arginine (mutant enzyme D62_F63delinsDGF); Apostichopus japonicus [Uda 2004]
- 1.25 mM for ADP (pH 6.7, 25°C); Paracentrotus lividus [Ratto 1988]
- 1.25 mM for ATP (pH 7.9, 25°C, mutant enzyme K193R); Crassostrea sp. [Fujimoto 2005]
- 1.26 mM for ATP (pH 8.0, 25°C, recombinant enzyme); Caenorhabditis elegans [Fraga 2015]
- 1.27 mM for ATP; Locusta migratoria manilensis [Wu 2007a, Wu 2007b]
- 1.27 mM for ATP (pH 8.0, 30°C, recombinant wild-type enzyme); Locusta migratoria manilensis [Wu 2014]
- 1.27 mM for ATP (pH 8.6, 30°C, recombinant arginine kinase); Locusta migratoria manilensis [Wu 2008a]
- 1.27 mM for ATP (recombinant wild type enzyme, in 100 mM Tris, pH 8.0, at 30°C); Locusta migratoria manilensis [Wu 2012, Li 2013]
- 1.27 mM for L-Arg (isoform arginine kinase 1); Ctenocephalides felis [Werr 2009]
- 1.28 mM for ATP (pH 8.0, 30°C, recombinant mutant T273S); Locusta migratoria manilensis [Wu 2014]
- 1.29 mM for ATP; Locusta migratoria manilensis [Li 2006]
- 1.29 mM for ATP (native wild type enzyme, in 100 mM Tris, pH 8.0, at 30°C); Locusta migratoria manilensis [Wu 2012, Li 2013]
- 1.29 mM for ATP (pH 8.0, 30°C, wild-type enzyme); Locusta migratoria manilensis [Wu 2014]
- 1.29 mM for ATP (pH 8.6, 30°C, native arginine kinase); Locusta migratoria manilensis [Wu 2008a]
- 1.3 mM for ATP (ATP in form of MgATP2-); Molpadia arenicola [Seals 1988]
- 1.3 mM for D-Arg (pH 8.5, 25°C); Sabella pavonina [Robin 1971]
- 1.32 mM for ATP (pH 8.0, 30°C, recombinant mutant T273D); Locusta migratoria manilensis [Wu 2014]
- 1.321 mM for ATP (mutant enzyme Q53A, in 100 mM Tris, pH 8.0, at 30°C); Apostichopus japonicus [Wu 2011]
- 1.35 mM for L-Arg; Musca domestica [Rockstein 1972]
- 1.36 mM for ATP (mutant enzyme I121L, in 100 mM Tris, pH 8.0, at 30°C); Locusta migratoria manilensis [Wu 2012]
- 1.36 mM for ATP (pH 8.6, 30°C, mutant enzyme Y75D); Locusta migratoria manilensis [Wu 2008a]
- 1.4 mM for ATP (ATP in form of MgATP2-); Sabella pavonina [Robin 1971]
- 1.4 mM for ATP (pH 8.5, 25°C); Sabella pavonina [Robin 1971]
- 1.4 mM for Nomega-phospho-L-arginine (pH 7.5, 30°C, arginine kinase TcAK2); Tribolium castaneum [Zhang 2020]
- 1.42 mM for ATP (mutant enzyme L113I, in 100 mM Tris, pH 8.0, at 30°C); Locusta migratoria manilensis [Li 2013]
- 1.432 mM for Nomega-phospho-L-Arg (recombinant enzyme, in 50 mM TrisHCl pH 7.5, at 22°C); Lucilia cuprina [Ilg 2012]
- 1.44 mM for L-arginine (pH 7.9, 25°C, mutant enzyme N62G/K193G); Crassostrea sp. [Fujimoto 2005]
- 1.45 mM for L-arginine (pH 7.9, 25°C, mutant enzyme K193G); Crassostrea sp. [Fujimoto 2005]
- 1.45 mM for N5-(N-phosphonocarbamimidoyl)-L-ornithine (mutant enzyme E225Q/E314Q); Limulus polyphemus [Pruett 2003]
- 1.46 mM for L-arginine (mutant enzyme R193G); Apostichopus japonicus [Uda 2004]
- 1.49 mM for ATP (mutant enzyme F315Y); Apostichopus japonicus [Zhang 2006b]
- 1.49 mM for ATP (mutant enzyme S312R/F315H/V319E); Apostichopus japonicus [Zhang 2006b]
- 1.5 mM for L-arginine (pH 7.5, 30°C, arginine kinase TcAK1); Tribolium castaneum [Zhang 2020]
- 1.53 mM for L-Arg (pH 8.6, 30°C, mutant enzyme Y75D/P272R); Locusta migratoria manilensis [Wu 2008a]
- 1.57 mM for L-arginine (pH 7.9, 25°C, mutant enzyme K193R); Crassostrea sp. [Fujimoto 2005]
- 1.571 mM for L-Arg (mutant enzyme D57A, in 100 mM Tris, pH 8.0, at 30°C); Apostichopus japonicus [Wu 2011]
- 1.59 mM for ATP (isoform AK2 mutant Y89Q, using D-arginine as cosubstrate, in 100 mM Tris/HCl (pH 8.0), at 25°C); Sabellastarte spectabilis [Uda 2010]
- 1.59 mM for L-Arg; Metapenaeus ensis [Wang 2009]
- 1.631 mM for ATP (mutant enzyme D57A, in 100 mM Tris, pH 8.0, at 30°C); Apostichopus japonicus [Wu 2011]
- 1.64 mM for ATP (pH 8.0, 30°C, recombinant mutant T273A); Locusta migratoria manilensis [Wu 2014]
- 1.65 mM for ATP (pH 8.6, 30°C, mutant enzyme P272G); Locusta migratoria manilensis [Wu 2008a]
- 1.7 mM for ATP (pH 8.0, 30°C, recombinant mutant T273G); Locusta migratoria manilensis [Wu 2014]
- 1.7 mM for L-arginine (pH 8.6, 30°C); Polybetes pythagoricus [Laino 2017]
- 1.74 mM for L-Arg (25°C, native enzyme); Sepioteuthis lessoniana [Suzuki 2000]
- 1.74 mM for L-Arg (mutant enzyme I121G, in 100 mM Tris, pH 8.0, at 30°C); Locusta migratoria manilensis [Wu 2012]
- 1.79 mM for L-arginine (pH 7.5, 30°C); Frankliniella occidentalis [Dong 2019]
- 1.81 mM for L-Arg (mutant enzyme L113G, in 100 mM Tris, pH 8.0, at 30°C); Locusta migratoria manilensis [Li 2013]
- 1.93 mM for ATP (pH 8.6, 30°C, mutant enzyme Y75D/P272R); Locusta migratoria manilensis [Wu 2008a]
- 13.3 mM for ATP (mutant enzyme S282G); Apostichopus japonicus [Uda 2004]
- 13.9 mM for D-Arg (the reaction mixture contains 100 mM Tris/HCl (pH 8), 750 mM KCl, 250 mM Mg-acetate, 25 mM phosphoenolpyruvate made up in 100 mM imidazole/HCl (pH 7), 5 mM NADH made up in Tris/HCl (pH 8), pyruvate kinase/lactate dehydrogenase mixture made up in 100 mM imidazole/HCl (pH 7), 100 mM ATP made up in 100 mM imidazole/HCl (pH 7), and recombinant enzyme, at 25°C); Sabellastarte spectabilis [Uda 2007]
- 14 mM for Nomega-phospho-L-arginine (pH 7.5, 30°C, arginine kinase TcAK1); Tribolium castaneum [Zhang 2020]
- 15 mM for 5-guanidinopentanoic acid (pH 8.5, 25°C); Sabella pavonina [Robin 1971]
- 15 mM for octopine (pH 8.5, 25°C); Sabella pavonina [Robin 1971]
- 18 mM for L-argininic acid (pH 8.5, 25°C); Sabella pavonina [Robin 1971]
- 2.05 mM for L-Arg (isoform AK2 mutant G54S, in 100 mM Tris/HCl (pH 8.0), at 25°C); Sabellastarte spectabilis [Uda 2010]
- 2.08 mM for ATP (mutant enzyme F315H); Apostichopus japonicus [Zhang 2006b]
- 2.08 mM for Nomega-phospho-L-Arg (pH 6.7, 25°C); Paracentrotus lividus [Ratto 1988]

References:
[Ratto 1988] Ratto, A.; Christen, R. Purification and characterization of arginine kinase from sea-urchin eggs (1988), Eur. J. Biochem., 173, 667-674.
[Storey 1977] Storey, K.B. Purification and characterization of arginine kinase from the mantle muscle of the squid, Symplectoteuthis oualaniensis. Role of the phosphagen/phosphagen kinase system in a highly aerobic muscle (1977), Arch. Biochem. Biophys., 179, 518-526.
[Rosenthal 1977] Rosenthal, G.A.; Dahlman, D.L.; Robinson, G.W. L-Arginine kinase from tobacco hornworm, Manduca sexta (L.). Purification, properties, and interaction with L-canavanine (1977), J. Biol. Chem., 252, 3679-3683.
[Wallimann 1973] Wallimann, T.; Eppenberger, H.M. Properties of arginine kinase from Drosophila melanogaster (1973), Eur. J. Biochem., 38, 180-184.
[Seals 1988] Seals, J.D.; Grossman, S.H. Purification and characterization of arginine kinase from the sea cucumber caudina arenicola (1988), Comp. Biochem. Physiol. B, 89, 701-707.
[Rockstein 1972] Rockstein, M.; Kumar, S.S. Arginine kinase from the housefly, Musca domestica. Purification and properties (1972), Insect Biochem., 2, 344-352.
[Robin 1971] Robin, Y.; Klotz, C.; van Thoai, N. Unspecific arginine kinase of molecular weight 150000 (1971), Eur. J. Biochem., 21, 170-178.
[Suzuki 2003] Suzuki, T.; Tomoyuki, T.; Uda, K. Kinetic properties and structural characteristics of an unusual two-domain arginine kinase of the clam Corbicula japonica (2003), FEBS Lett., 533, 95-98.
[Platzer 1999] Platzer, E.G.; Wang, W.; Thompson, S.N.; Borchardt, D.B. Arginine kinase and phosphoarginine, a functional phosphagen, in the rhabditoid nematode Steinernema carpocapsae (1999), J. Parasitol., 85, 603-607.
[Suzuki 2000] Suzuki, T.; Fukuta, H.; Nagato, H.; Umekawa, M. Arginine kinase from Nautilus pompilius, a living fossil. Site-directed mutagenesis studies on the role of amino acid residues in the Guanidino specificity region (2000), J. Biol. Chem., 275, 23884-23890.
[Pereira 2000] Pereira, C.A.; Alonso, G.D.; Paveto, M.C.; Iribarren, A.; Cabanas, M.L.; Torres, H.N.; Flawia, M.M. Trypanosoma cruzi arginine kinase characterization and cloning. A novel energetic pathway in protozoan parasites (2000), J. Biol. Chem., 275, 1495-1501.
[Brown 2004a] Brown, A.E.; France, R.M.; Grossman, S.H. Purification and characterization of arginine kinase from the American cockroach (Periplaneta americana) (2004), Arch. Insect Biochem. Physiol., 56, 51-60.
[Brown 2004b] Brown, A.E.; Grossman, S.H. The mechanism and modes of inhibition of arginine kinase from the cockroach (Periplaneta americana) (2004), Arch. Insect Biochem. Physiol., 57, 166-177.
[Guo 2004] Guo, Q.; Zhao, F.; Guo, S.Y.; Wang, X. The tryptophane residues of dimeric arginine kinase: roles of Trp-208 and Trp-218 in active site and conformation stability (2004), Biochimie, 86, 379-386.
[Fujimoto 2005] Fujimoto, N.; Tanaka, K.; Suzuki, T. Amino acid residues 62 and 193 play the key role in regulating the synergism of substrate binding in oyster arginine kinase (2005), FEBS Lett., 579, 1688-1692.
[Pruett 2003] Pruett, P.S.; Azzi, A.; Clark, S.A.; Yousef, M.S.; Gattis, J.L.; Somasundaram, T.; Ellington, W.R.; Chapman, M.S. The putative catalytic bases have, at most, an accessory role in the mechanism of arginine kinase (2003), J. Biol. Chem., 278, 26952-26957.
[Pereira 2003] Pereira, C.A.; Alonso, G.D.; Ivaldi, S.; Bouvier, L.A.; Torres, H.N.; Flawia, M.M. Screening of substrate analogs as potential enzyme inhibitors for the arginine kinase of Trypanosoma cruzi (2003), J. Eukaryot. Microbiol., 50, 132-134.
[Uda 2004] Uda, K.; Suzuki, T. Role of amino acid residues on the GS region of Stichopus arginine kinase and Danio creatine kinase (2004), Protein J., 23, 53-64.
[Zhang 2006a] Zhang, J.W.; Guo, Q.; Zhao, T.J.; Liu, T.T.; Wang, X.C. Two fused proteins combining Stichopus japonicus arginine kinase and rabbit muscle creatine kinase (2006), Biochemistry (Moscow), 71, 983-988.
[Wu 2007a] Wu, Q.Y.; Li, F.; Zhu, W.J.; Wang, X.Y. Cloning, expression, purification, and characterization of arginine kinase from Locusta migratoria manilensis (2007), Comp. Biochem. Physiol. B Biochem. Mol. Biol., 148, 355-362.
[Wickramasinghe 2007] Wickramasinghe, S.; Uda, K.; Nagataki, M.; Yatawara, L.; Rajapakse, R.P.; Watanabe, Y.; Suzuki, T.; Agatsuma, T. Toxocara canis: molecular cloning, characterization, expression and comparison of the kinetics of cDNA-derived arginine kinase (2007), Exp. Parasitol., 117, 124-132.
[Tanaka 2007] Tanaka, K.; Ichinari, S.; Iwanami, K.; Yoshimatsu, S.; Suzuki, T. Arginine kinase from the beetle Cissites cephalotes (Olivier). Molecular cloning, phylogenetic analysis and enzymatic properties (2007), Insect Biochem. Mol. Biol., 37, 338-345.
[Zhang 2006b] Zhang, J.W.; Zhao, T.J.; Wang, S.L.; Guo, Q.; Liu, T.T.; Zhao, F.; Wang, X.C. The roles of C-terminal loop residues of dimeric arginine kinase from sea cucumber Stichopus japonicus in catalysis, specificity and structure (2006), Int. J. Biol. Macromol., 38, 203-210.
[Uda 2007] Uda, K.; Suzuki, T. A novel arginine kinase with substrate specificity towards D-arginine (2007), Protein J., 26, 281-291.
[Li 2006] Li, M.; Wang, X.Y.; Bai, J.G. Purification and characterization of arginine kinase from locust (2006), Protein Pept. Lett., 13, 405-410.
[Wu 2007b] Wu, Q.; Li, F.; Zhu, W.; Wang, X. Cloning, expression, purification, and characterization of arginine kinase from Locusta migratoria manilensis (2007), Comp. Biochem. Physiol. B, 148B, 355-362.
[Andrews 2008] Andrews, L.D.; Graham, J.; Snider, M.J.; Fraga, D. Characterization of a novel bacterial arginine kinase from Desulfotalea psychrophila (2008), Comp. Biochem. Physiol. B, 150, 312-319.
[Uda 2008] Uda, K.; Yamamoto, K.; Iwasaki, N.; Iwai, M.; Fujikura, K.; Ellington, W.R.; Suzuki, T. Two-domain arginine kinase from the deep-sea clam Calyptogena kaikoi - evidence of two active domains (2008), Comp. Biochem. Physiol. B, 151, 176-182.
[Wu 2008a] Wu, Q.Y.; Li, F.; Wang, X.Y. Evidence that amino-acid residues are responsible for substrate synergism of locust arginine kinase (2008), Insect Biochem. Mol. Biol., 38, 59-65.
[Wang 2009] Wang, J.S.; Zheng, Z.L.; Lei, J.; Pan, J.C.; Zou, G.L. Cloning, expression, characterization and phylogenetic analysis of arginine kinase from greasyback shrimp (Metapenaeus ensis) (2009), Comp. Biochem. Physiol. B, 153, 268-274.
[Werr 2009] Werr, M.; Cramer, J.; Ilg, T. Identification and characterization of two arginine kinases from the parasitic insect Ctenocephalides felis (2009), Insect Biochem. Mol. Biol., 39, 634-645.
[Wu 2009] Wu, X.Q.; Zhu, W.J.; Lue, Z.R.; Xia, Y.; Yang, J.M.; Zou, F.; Wang, X.Y. The effect of rutin on arginine kinase: inhibition kinetics and thermodynamics merging with docking simulation (2009), Int. J. Biol. Macromol., 44, 149-155.
[Sheng 2009] Sheng, Q.; Lu, Z.R.; Mu, H.; Zou, H.C.; Zou, F.; Yao, S.J. The effect of Ag+ on arginine kinase: inhibition kinetics (2009), J. Biomol. Struct. Dyn., 27, 59-64.
[Wu 2011] Wu, Q.Y.; Li, F.; Wang, X.Y.; Chen, Z.J. Impact of inter-subunit interactions on the dimeric arginine kinase activity and structural stability (2011), Arch. Biochem. Biophys., 512, 61-68.
[Wu 2012] Wu, Q.Y.; Li, F.; Wang, X.Y.; Xu, K.L. Evidence that the amino acid residue Ile121 is involved in arginine kinase activity and structural stability (2012), Int. J. Biol. Macromol., 51, 369-377.
[Li 2013] Li, F.; Wu, Q.Y.; Wang, X.Y. The amino acid residue L113 is involved in arginine kinase activity and structural stability (2013), Int. J. Biol. Macromol., 52, 198-205.
[Nagataki 2012] Nagataki, M.; Uda, K.; Jarilla, B.R.; Tokuhiro, S.; Wickramasinghe, S.; Suzuki, T.; Blair, D.; Agatsuma, T. Molecular and catalytic properties of an arginine kinase from the nematode Ascaris suum (2012), J. Helminthol., 86, 276-286.
[Uda 2010] Uda, K.; Matumoto, A.; Suzuki, T. Identification of the key amino acid residues in Sabellastarte arginine kinase for distinguishing chiral guanidino substrates (d- and l-arginine) (2010), J. Mol. Catal. B, 64, 75-80.
[Ilg 2012] Ilg, T.; Werr, M. Arginine kinase of the sheep blowfly Lucilia cuprina: Gene identification and characterization of the native and recombinant enzyme (2012), Pestic. Biochem. Physiol., 102, 115-123.
[Michibata 2014] Michibata, J.; Okazaki, N.; Motomura, S.; Uda, K.; Fujiwara, S.; Suzuki, T. Two arginine kinases of Tetrahymena pyriformis: characterization and localization (2014), Comp. Biochem. Physiol. B, 171, 34-41.
[Fraga 2015] Fraga, D.; Aryal, M.; Hall, J.E.; Rae, E.; Snider, M. Characterization of the arginine kinase isoforms in Caenorhabditis elegans (2015), Comp. Biochem. Physiol. B, 187, 85-101.
[Yano 2016] Yano, D.; Mimura, S.; Uda, K.; Suzuki, T. Arginine kinase from Myzostoma cirriferum, a basal member of annelids (2016), Comp. Biochem. Physiol. B, 198, 73-78.
[Umair 2013] Umair, S.; Knight, J.S.; Bland, R.J.; Simpson, H.V. Molecular and biochemical characterisation of arginine kinases in Haemonchus contortus and Teladorsagia circumcincta (2013), Exp. Parasitol., 134, 362-367.
[Suzuki 2013] Suzuki, T.; Soga, S.; Inoue, M.; Uda, K. Characterization and origin of bacterial arginine kinases (2013), Int. J. Biol. Macromol., 57, 273-277.
[Wu 2014] Wu, Q.Y.; Guo, H.Y.; Geng, H.L.; Ru, B.M.; Cao, J.; Chen, C.; Zeng, L.Y.; Wang, X.Y.; Li, F.; Xu, K.L. T273 plays an important role in the activity and structural stability of arginine kinase (2014), Int. J. Biol. Macromol., 63, 21-28.
[Si 2014] Si, Y.X.; Song, J.J.; Fang, N.Y.; Wang, W.; Wang, Z.J.; Yang, J.M.; Qian, G.Y.; Yin, S.J.; Park, Y.D. Purification, characterization, and unfolding studies of arginine kinase from Antarctic krill (2014), Int. J. Biol. Macromol., 67, 426-432.
[Suzuki 2014] Suzuki, T.; Kanou, Y. Two distinct arginine kinases in Neocaridina denticulate: psychrophilic and mesophilic enzymes (2014), Int. J. Biol. Macromol., 67, 433-438.
[Voncken 2013] Voncken, F.; Gao, F.; Wadforth, C.; Harley, M.; Colasante, C. The phosphoarginine energy-buffering system of Trypanosoma brucei involves multiple arginine kinase isoforms with different subcellular locations (2013), PLoS ONE, 8, e65908.
[Zhang 2020] Zhang, N.; Jiang, H.; Meng, X.; Qian, K.; Liu, Y.; Song, Q.; Stanley, D.; Wu, J.; Park, Y.; Wang, J. Broad-complex transcription factor mediates opposing hormonal regulation of two phylogenetically distant arginine kinase genes in Tribolium castaneum (2020), Commun. Biol., 3, 631 .
[Dong 2019] Dong, F.; Zhang, N.; Xie, Z.; Meng, X.; Qian, K.; Ji, C.; Lu, M.; Du, Y.; Wang, J. Characterization and in vitro expression of arginine kinase gene in the invasive western flower thrips, Frankliniella occidentalis (2019), Comp. Biochem. Physiol. B, 229, 51-57 .
[Rao 2020] Rao, Z.; Kim, S.Y.; Li, X.; Kim, D.S.; Kim, Y.J.; Park, J.H. Insight into structural aspects of histidine 284 of Daphnia magna arginine kinase (2020), Mol. Cells, 43, 784-792 .
[Adeyemi 2020] Adeyemi, O.S.; Arowolo, A.T.; Hetta, H.F.; Al-Rejaie, S.; Rotimi, D.; Batiha, G.E. Apoferritin and apoferritin-capped metal nanoparticles inhibit arginine kinase of Trypanosoma brucei (2020), Molecules, 25, 3432 .
[Laino 2017] Laino, A.; Lopez-Zavala, A.A.; Garcia-Orozco, K.D.; Carrasco-Miranda, J.S.; Santana, M.; Stojanoff, V.; Sotelo-Mundo, R.R.; Garcia, C.F. Biochemical and structural characterization of a novel arginine kinase from the spider Polybetes pythagoricus (2017), PeerJ, 5, e3787 .
[Yano 2018] Yano, D.; Suzuki, T. Kinetic analyses of the substrate inhibition of Paramecium arginine kinase (2018), Protein J., 37, 581-588 .